Organism: Homo sapiens
Source: LM22 leukocyte signature matrix

Signature genes expressed highest in this cell type (8):
CD8B CD8A CD3G TRAV12-2 LIME1 CRTAM KLRC4 PIK3IP1

Cell type: T cells CD8
